FOSL1
Type: protein
Organism: Homo sapiens
Identifier: P15407
Protein name: Fos-related antigen 1

Curated causal relations that act on it:
1. PRKCQ (Protein kinase C theta type) up-regulates the activity of FOSL1 by phosphorylation at Thr217 (LEPEALHtPTLMTTP), Thr227 (LEPEALHtPTLMTTP).
  Evidence (PMID 27816489; Homo sapiens): PKCθ-induced phosphorylations, in part at T217 and T227 residues, strongly and specifically increased Fra-1 transcriptional activity through the stimulation of Fra-1 transactivation domain, without affecting JUN factors.
2. F2R (Proteinase-activated receptor 1) increases the expression of FOSL1 by transcriptional regulation (indirect).
  Evidence (PMID 21072196; Homo sapiens): Both PAR2 and PAR1 activation resulted in up-regulated expression of several genes (CD44, FOSL1, TNFRSF12A, RAB3A, COPEB, CORO1C, THBS1, SDC4) known to be important in cancer.
3. F2RL1 (Proteinase-activated receptor 2) increases the expression of FOSL1 by transcriptional regulation (indirect).
  Evidence (PMID 21072196; Homo sapiens, HEK-293 cell): Both PAR2 and PAR1 activation resulted in up-regulated expression of several genes (CD44, FOSL1, TNFRSF12A, RAB3A, COPEB, CORO1C, THBS1, SDC4) known to be important in cancer.
4. FOSL2 (Fos-related antigen 2) increases the expression of FOSL1 by transcriptional regulation.
  Evidence (PMID 13679379; Homo sapiens, HBE cell): Members of the AP1 family distinctly regulated the fra-1 promoter. In particular, coexpression of c-Jun, Jun-D, and Fra-2 up-regulated fra-1 transcription.
5. JUN (Transcription factor Jun) increases the expression of FOSL1 by transcriptional regulation.
  Evidence (PMID 13679379; Homo sapiens, HBE cell): Members of the AP1 family distinctly regulated the fra-1 promoter. In particular, coexpression of c-Jun, Jun-D, and Fra-2 up-regulated fra-1 transcription.
6. JUND (Transcription factor JunD) increases the expression of FOSL1 by transcriptional regulation.
  Evidence (PMID 13679379; Homo sapiens): Members of the AP1 family distinctly regulated the fra-1 promoter. In particular, coexpression of c-Jun, Jun-D, and Fra-2 up-regulated fra-1 transcription.
7. USF1 (Upstream stimulatory factor 1) down-regulates the activity of FOSL1 by binding.
  Evidence (PMID 9160889; Mus musculus; 2): USF specifically interacts with Fra1. USF was repressing this modest Fra1 transactivation
8. Integrator complex (complex: INTS11, INTS3, INTS5, INTS8, INTS1, INTS12, INTS4, INTS14, INTS2, INTS9, INTS7, INTS13, INTS10, INTS6) represses the expression of FOSL1 by transcriptional regulation (indirect).
  Evidence (PMID 25675981; Homo sapiens): The Integrator complex controls the termination of transcription at diverse classes of gene targets. Following INTS3 or INTS9 knockdown, the levels of SDC4, JUNB, FOSL1, and GADD45B increased, suggesting that the Integrator complex negatively regulates the transcription of these genes.